EC 2.4.1.214: glycoprotein 3-alpha-L-fucosyltransferase (BRENDA) (part 2 of 3)
Reaction: GDP-beta-L-fucose + N4-{N-acetyl-beta-D-glucosaminyl-(1->2)-alpha-D-mannosyl-(1->3)-[N-acetyl-beta-D-glucosaminyl-(1->2)-alpha-D-mannosyl-(1->6)]-beta-D-mannosyl-(1->4)-N-acetyl-beta-D-glucosaminyl-(1->4)-N-acetyl-beta-D-glucosaminyl}asparagine = GDP + N4-{N-acetyl-beta-D-glucosaminyl-(1->2)-alpha-D-mannosyl-(1->3)-[N-acetyl-beta-D-glucosaminyl-(1->2)-alpha-D-mannosyl-(1->6)]-beta-D-mannosyl-(1->4)-N-acetyl-beta-D-glucosaminyl-(1->4)-[alpha-L-fucosyl-(1->3)]-N-acetyl-beta-D-glucosaminyl}asparagine

Protein in Arabidopsis thaliana: studied in [Wilson 2001]; FUT13 (Q9C8W3) [Both 2011]; FUT11 (Q9LJK1) [Ohashi 2017]
Natural substrates and products in Arabidopsis thaliana: GDP-L-fucose + N4-[N-acetyl-beta-D-glucosaminyl-(1-2)-alpha-D-mannosyl-(1-3)-[N-acetyl-beta-D-glucosaminyl-(1-2)-alpha-D-mannosyl-(1-6)]-beta-D-mannosyl-(1-4)-N-acetyl-beta-D-glucosaminyl-(1-4)-N-acetyl-beta-D-glucosaminyl]asparagine -> GDP + N4-[N-acetyl-beta-D-glucosaminyl-(1-2)-alpha-D-mannosyl-(1-3)-[N-acetyl-beta-D-glucosaminyl-(1-2)-alpha-D-mannosyl-(1-6)]-beta-D-mannosyl-(1-4)-N-acetyl-beta-D-glucosaminyl-(1-4)-[alpha-L-fucosyl-(1-3)]-N-acetyl-beta-D-glucosaminyl]asparagine [Wilson 2001]; the core alpha1-3-fucosyltransferases are involved in the synthesis of glycans specific to plants and invertebrates which are known to be immunogenic and allergenic [Wilson 2001]; GDP-beta-L-fucose + GlcNAcbeta(1->2)Manalpha(1->6)(GlcNAcbeta(1-2)Manalpha(1->3))Manbeta(1->4)GlcNAcbeta(1->4)GlcNAc -> GDP + GlcNAcbeta(1->2)Manalpha(1->6)(GlcNAcbeta(1->2)Manalpha(1->3))Manbeta(1->4)GlcNAcbeta(1->4)(Fucalpha(1->3))GlcNAc [Both 2011]
Substrates and products in Arabidopsis thaliana: GDP-fucose + dabsyl-GnGn-peptide -> GDP + alpha1-3-fucosylated dabsyl-GnGn-peptide (FucTA gene, dabsylated glycopeptide derived from fibrin carrying a GnGn oligosaccharide) [Wilson 2001]; GDP-fucose + dansyl-GnGn -> GDP + alpha1-3-fucosylated glycopeptide (FucTA gene, dansylated glycopeptide derived from IgG, 40% relative conversion) [Wilson 2001]; GDP-fucose + dansylated mono-beta1,3-galactosylated glycopeptide -> GDP + alpha1-3-fucosylated glycopeptide (FucTA gene) [Wilson 2001]; FucTA gene, amongst the dansyl glycopeptides tested, only those with one free non-reducing terminal N-acetyl-glucosamine residue act as substrates: specifically GnGn lacking one GlcNAc, GnGn substituted with one galactose residue or GnGn substituted with one Lewis-a epitope [Wilson 2001]; GDP-beta-L-fucose + GlcNAcbeta(1->2)Manalpha(1->6)[GlcNAcbeta(1->2)Manalpha(1->3)]Manbeta(1->4)GlcNAcbeta(1->4)[L-Fucalpha(1->6)]GlcNAc -> GDP + GlcNAcbeta(1->2)Manalpha(1->6)[GlcNAcbeta(1->2)Manalpha(1->3)]Manbeta(1->4)GlcNAcbeta(1->4)[L-Fucalpha(1->3)][L-Fucalpha(1->6)]GlcNAc [Both 2011]; GDP-L-Fuc + asparagine-linked N-acetyl-beta-D-glucosamine of asialo-agalacto-bi-antennary N-glycan -> L-fucose alpha-1,3-bound to asparagine-linked N-acetyl-beta-D-glucosamine of asialo-agalacto-bi-antennary N-glycan + GDP [Ohashi 2017]; GDP-L-Gal + asparagine-linked N-acetyl-beta-D-glucosamine of asialo-agalacto-bi-antennary N-glycan -> L-galactose bound to asparagine-linked N-acetyl-beta-D-glucosamine of asialo-agalacto-bi-antennary N-glycan + GDP [Ohashi 2017]
Metals and ions in Arabidopsis thaliana: Ca2+ (the enzyme is also active in the presence of Mg2+, Co2+, Ni2+ and Ca2+) [Both 2011]; Co2+ (the enzyme is also active in the presence of Mg2+, Co2+, Ni2+ and Ca2+) [Both 2011]; Mg2+ (the enzyme is also active in the presence of Mg2+, Co2+, Ni2+ and Ca2+) [Both 2011]; Mn2+ (highest relative enzyme activity in the presence of Mn2+) [Both 2011]; Zn2+ and Cu2+ ions do not activate the enzyme [Both 2011]; Ni2+ (the enzyme is also active in the presence of Mg2+, Co2+, Ni2+ and Ca2+) [Both 2011]
Inhibitors (-) in Arabidopsis thaliana: Cu2+ (3% residual activity in the presence of 1 mM) [Both 2011]; EDTA (about 5% residual activity in the presence of 10 mM) [Both 2011]; Zn2+ (3% residual activity in the presence of 1 mM) [Both 2011]
KM in Arabidopsis thaliana: 0.067 mM for dansyl-GnGn (FucTA gene) [Wilson 2001]; 0.1 mM for GDP-beta-L-fucose (mutant enzyme S253A, 10 mM MnCl2, 50 mM MES buffer, pH 6.5, at 30°C) [Both 2011]; 0.24 mM for GDP-beta-L-fucose (mutant enzyme Y243A, 10 mM MnCl2, 50 mM MES buffer, pH 6.5, at 30°C) [Both 2011]; 0.33 mM for GDP-beta-L-fucose (mutant enzyme N219A, 10 mM MnCl2, 50 mM MES buffer, pH 6.5, at 30°C) [Both 2011]; 0.36 mM for GDP-beta-L-fucose (mutant enzyme T339A, 10 mM MnCl2, 50 mM MES buffer, pH 6.5, at 30°C) [Both 2011]; 1 mM for GDP-beta-L-fucose (wild type enzyme, 10 mM MnCl2, 50 mM MES buffer, pH 6.5, at 30°C) [Both 2011]; 0.193 mM for GDP-L-Fuc (pH 6.0, 37°C) [Ohashi 2017]; 0.838 mM for GDP-L-Gal (pH 6.0, 37°C) [Ohashi 2017]
Post-translational modification in Arabidopsis thaliana: glycoprotein [Both 2011]
Variants in Arabidopsis thaliana: N219A (the mutant retains 1.2% of the wild type activity) [Both 2011]; N337A (the mutant retains 18.6% of the wild type activity) [Both 2011]; R226A (the mutation leads to a complete loss of activity) [Both 2011]; S218A (the mutation completely abolishes the enzyme activity) [Both 2011]; S253A (the mutant retains 35.6% of the wild type activity) [Both 2011]; S483A (the mutant retains 32.2% of the wild type activity) [Both 2011]; T339A (the mutant retains 12.1% of the wild type activity) [Both 2011]; T422A (the mutant retains 36.5% of the wild type activity) [Both 2011]; Y243A (the mutant retains 9.8% of the wild type activity) [Both 2011]
Subunits in Arabidopsis thaliana: x * 49000, calculated from amino acid sequence [Both 2011]; x * 60000-70000, SDS-PAGE [Both 2011]
Molecular weight in Arabidopsis thaliana: 55000 Da (FucTB gene, MALDI peptide mapping and Western blotting) [Wilson 2001]; 56210 Da (FucTA gene, amino acid sequence analysis) [Wilson 2001]; 49000 Da (x * 49000, calculated from amino acid sequence) [Both 2011]
pH optimum in Arabidopsis thaliana: 6-7 [Both 2011]
Temperature optimum in Arabidopsis thaliana: 30 °C [Both 2011]
Cloning in Arabidopsis thaliana: three genes FucTA, FucTB and FucTC encode proteins similar to alpha1-3-fucosyltransferases, expression in Pichia pastoris [Wilson 2001]; expressed in Pichia pastoris strain GS115 [Both 2011]; expression in Sf9 cell [Ohashi 2017]
Purification in Arabidopsis thaliana: Ni-NTA or HisTrap column chromatography [Both 2011]
Names used in Arabidopsis thaliana: core alpha1,3-fucosyltransferase [Both 2011]; FucTA [Both 2011]; FUT11 [Both 2011, Ohashi 2017]

Protein in Apis mellifera: studied in [Staudacher 1991, Koetzler 2012]; fucTA (Q05GU3) (honey-bee) [Rendic 2007]
Natural substrates and products in Apis mellifera: GDP-L-fucose + N4-[N-acetyl-beta-D-glucosaminyl-(1-2)-alpha-D-mannosyl-(1-3)-[N-acetyl-beta-D-glucosaminyl-(1-2)-alpha-D-mannosyl-(1-6)]-beta-D-mannosyl-(1-4)-N-acetyl-beta-D-glucosaminyl-(1-4)-N-acetyl-beta-D-glucosaminyl]asparagine -> GDP + N4-[N-acetyl-beta-D-glucosaminyl-(1-2)-alpha-D-mannosyl-(1-3)-[N-acetyl-beta-D-glucosaminyl-(1-2)-alpha-D-mannosyl-(1-6)]-beta-D-mannosyl-(1-4)-N-acetyl-beta-D-glucosaminyl-(1-4)-[alpha-L-fucosyl-(1-3)]-N-acetyl-beta-D-glucosaminyl]asparagine [Staudacher 1991]
Substrates and products in Apis mellifera: GDP-beta-L-fucose + GlcNAc-beta-(1->2)-Man-alpha-(1->6)-[GlcNAc-beta-(1->2)-Man-alpha-(1->3)]-Man-beta-(1->4)-GlcNAc-beta-(1->4)-[(Fuc-alpha-(1->6)]-GlcNAc-beta-(1->)-N?Asn?peptide -> GDP + GlcNAc-beta-(1->2)-Man-alpha-(1->6)-[GlcNAc-beta-(1->2)-Man-alpha-(1->3)]-Man-beta-(1->4)-GlcNAc-beta-(1->4)-[(Fuc-alpha-(1->6)]-[(Fuc-alpha-(1->3)]-GlcNAc-beta-(1->)-N?Asn?peptide [Staudacher 1991]; GDP-beta-L-fucose + GlcNAcbeta(1->2)Manalpha(1->6)(GlcNAcbeta(1->2)Manalpha(1->3))Manbeta(1->4)GlcNAcbeta(1->4)(ucalpha(1->6)G)cNAcbeta(1->)N-Asn-peptide(NAc) -> ? [Staudacher 1991]; GDP-fucose + GlcNAcbeta1-2-Manalpha1-6(GlcNAcbeta1-2Manalpha1-3)Manbeta1-4GlcNAcbeta1-4(Fucalpha1-6)GlcNAcbeta1-N-Asn-peptide(Nac) -> GDP + GlcNAcbeta1-2-Manalpha1-6(GlcNAcbeta1-2Manalpha1-3)Manbeta1-4GlcNAcbeta1-4(Fucalpha1-6)(Fucalpha1-3)GlcNAcbeta1-N-Asn-peptide(Nac) (product: the product shows a difucosylated structure with two Fuc residues at the Asn-bound GlcNAc residue, 40% yield) [Staudacher 1991]; GDP-fucose + GlcNAcbeta1-2Manalpha1-6(GlcNAcbeta1-2Manalpha1-3)Manbeta1-4(Fucalpha1-6)GlcNAcbeta1-Asn -> GDP + GlcNAcbeta1-2Manalpha1-6(GlcNAcbeta1-2Manalpha1-3)Manbeta1-4GlcNAcbeta1-4(Fucalpha1-3)[Fucalpha1-6]GlcNAcbeta1-Asn (product: difucosylated glycan structure) [Rendic 2007]; GDP-fucose + GlcNAcbeta1-2Manalpha1-6(GlcNAcbeta1-2Manalpha1-3)Manbeta1-4GlcNAcbeta1-Asn -> GDP + GlcNAcbeta1-2Manalpha1-6(GlcNAcbeta1-2Manalpha1-3)Manbeta1-4(Fucalpha1-3)GlcNAcbeta1-Asn [Rendic 2007]; substrate specificity of FucTA of Apis mellifera is similar to Drosophila melanogaster FucTA [Rendic 2007]; GDP-beta-L-fucose + (1->4)-beta-D-galactosyl-N-acetyl-D-glucosaminyl-L-Asn -> GDP + (1->4)-beta-D-galactosyl-[alpha-(1->3)-L-fucosyl]-N-acetyl-D-glucosaminyl-L-Asn [Koetzler 2012]; GDP-beta-L-fucose + GlcNAcbeta(1->2)Manalpha(1->6)[GlcNAcbeta(1->2)Manalpha(1->3)]Manbeta(1->4)GlcNAcbeta(1->4)GlcNAc -> GDP + GlcNAcbeta(1->2)Manalpha(1->6)[GlcNAcbeta(1->2)Manalpha(1->3)]Manbeta(1->4)GlcNAcbeta(1->4)[L-Fucalpha(1->3)]GlcNAc [Koetzler 2012]; GDP-beta-L-fucose + GlcNAcbeta(1->2)Manalpha(1->6)[GlcNAcbeta(1->2)Manalpha(1->3)]Manbeta(1->4)GlcNAcbeta(1->4)[L-Fucalpha(1->6)]GlcNAc -> GDP + GlcNAcbeta(1->2)Manalpha(1->6)[GlcNAcbeta(1->2)Manalpha(1->3)]Manbeta(1->4)GlcNAcbeta(1->4)[L-Fucalpha(1->3)][L-Fucalpha(1->6)]GlcNAc [Koetzler 2012]
Metals and ions in Apis mellifera: Mn2+ (required, optimal activity at 20 mM) [Staudacher 1991]; Mn2+ (strongly activated by Mn2+) [Rendic 2007]
Inhibitors (-) in Apis mellifera: Mn2+ (at concentrations above 40 mM) [Staudacher 1991]; Triton X-100 (at concentrations above 0.5%) [Staudacher 1991]; Cu2+ (completely abolishes the enzymes activity) [Rendic 2007]; EDTA (completely abolishes the enzymes activity) [Rendic 2007]; Zn2+ (completely abolishes the enzymes activity) [Rendic 2007]; GDP (strong product inhibition) [Koetzler 2012]
KM in Apis mellifera: 6.7 mM for GlcNAcbeta(1->2)Manalpha(1->6)(GlcNAcbeta(1->2)Manalpha(1->3))Manbeta(1->4)GlcNAcbeta(1->4)(ucalpha(1->6)G)cNAcbeta(1->)N-Asn-peptide(NAc) (GnGn + F(Ac)) [Staudacher 1991]; 0.42 mM for GlcNAcbeta(1->2)Manalpha(1->6)[GlcNAcbeta(1->2)Manalpha(1->3)]Manbeta(1->4)GlcNAcbeta(1->4)GlcNAc (at 25°C, pH not specified in the publication) [Koetzler 2012]; 1 mM for GlcNAcbeta(1->2)Manalpha(1->6)[GlcNAcbeta(1->2)Manalpha(1->3)]Manbeta(1->4)GlcNAcbeta(1->4)[L-Fucalpha(1->6)]GlcNAc (at 25°C, pH not specified in the publication) [Koetzler 2012]
kcat/KM in Apis mellifera: 0.097 mM-1 s-1 for GlcNAcbeta(1->2)Manalpha(1->6)[GlcNAcbeta(1->2)Manalpha(1->3)]Manbeta(1->4)GlcNAcbeta(1->4)[L-Fucalpha(1->6)]GlcNAc (at 25°C, pH not specified in the publication) [Koetzler 2012]; 0.11 mM-1 s-1 for GlcNAcbeta(1->2)Manalpha(1->6)[GlcNAcbeta(1->2)Manalpha(1->3)]Manbeta(1->4)GlcNAcbeta(1->4)GlcNAc (at 25°C, pH not specified in the publication) [Koetzler 2012]
Source tissue in Apis mellifera: venom gland [Staudacher 1991]; brain (predominantly expressed) [Rendic 2007]; hypopharynx [Rendic 2007]; larva [Rendic 2007]; thorax muscle [Rendic 2007]; venom gland (predominantly expressed) [Rendic 2007]
Post-translational modification in Apis mellifera: glycoprotein [Koetzler 2012]
Molecular weight in Apis mellifera: 53000 Da (calculation from sequence of cDNA) [Rendic 2007]
pH optimum in Apis mellifera: 6.5-7 [Staudacher 1991]
pH range in Apis mellifera: 7.5-9 (enzyme shows maximal activity in mildly alkaline conditions) [Rendic 2007]
Temperature optimum in Apis mellifera: 23 °C [Rendic 2007]
Cloning in Apis mellifera: expression in Pichia pastoris GS115 cells [Rendic 2007]; expression in Sf9 cells [Rendic 2007]; the Apis mellifera genome encodes three alpha1,3-FucT homologues FucTA, FucTB and FucTC, expressed in yeast and insect cells only FucTA is found to be a core alpha1,3-FucT (EC 2.1.214), FucTC discloses to be the first Lewis-type alpha1,3-FucT (EC 2.4.1.152) to be described in insects, FucTB does not show any activity [Rendic 2007]; expressed in Spodoptera frugiperda Sf9 cells [Koetzler 2012]
Purification in Apis mellifera: Ni-NTA column chromatography [Koetzler 2012]
Names used in Apis mellifera: core alpha1,3-fucosyltransferase [Rendic 2007]; FucTA [Rendic 2007, Koetzler 2012]; alpha1,3-fucosyltransferase [Koetzler 2012]; fucosyltransferase A [Koetzler 2012]

Protein in Vigna radiata: studied in [Leiter 1999, Staudacher 1995]
Natural substrates and products in Vigna radiata: GDP-L-fucose + N4-[N-acetyl-beta-D-glucosaminyl-(1-2)-alpha-D-mannosyl-(1-3)-[N-acetyl-beta-D-glucosaminyl-(1-2)-alpha-D-mannosyl-(1-6)]-beta-D-mannosyl-(1-4)-N-acetyl-beta-D-glucosaminyl-(1-4)-N-acetyl-beta-D-glucosaminyl]asparagine -> GDP + N4-[N-acetyl-beta-D-glucosaminyl-(1-2)-alpha-D-mannosyl-(1-3)-[N-acetyl-beta-D-glucosaminyl-(1-2)-alpha-D-mannosyl-(1-6)]-beta-D-mannosyl-(1-4)-N-acetyl-beta-D-glucosaminyl-(1-4)-[alpha-L-fucosyl-(1-3)]-N-acetyl-beta-D-glucosaminyl]asparagine [Leiter 1999]
Substrates and products in Vigna radiata: GDP-fucose + dabsylated-GalGal-peptide -> GDP + alpha1-3-fucosylated peptide (0.7% relative activity with recombinant enzyme) [Leiter 1999]; GDP-fucose + dabsylated-GalGn-peptide -> GDP + alpha1-3-fucosylated peptide (50% relative activity with recombinant enzyme) [Leiter 1999]; GDP-fucose + GlcNAcbeta1-2-Manalpha1-3(GlcNAcbeta1-2Manalpha1-6)Manbeta1-4GlcNAcbeta1-4(Fucalpha1-6)GlcNAcbeta1-Asn -> GDP + GlcNAcbeta1-2-Manalpha1-3(GlcNAcbeta1-2Manalpha1-6)Manbeta1-4GlcNAcbeta1-4(Fucalpha1-6)(Fucalpha1-3)GlcNAcbeta1-Asn [Leiter 1999]; GDP-fucose + GlcNAcbeta1-2-Manalpha1-3(GlcNAcbeta1-2Manalpha1-6)Manbeta1-4GlcNAcbeta1-4GlcNAcbeta1-Asn -> GDP + GlcNAcbeta1-2-Manalpha1-3(GlcNAcbeta1-2Manalpha1-6)Manbeta1-4GlcNAcbeta1-4(Fucalpha1-3)GlcNAcbeta1-Asn [Leiter 1999]; GDP-fucose + GlcNAcbeta1-2-Manalpha1-3[Manalpha1-3(Manalpha1-6)Manalpha1-6]Manbeta1-4-GlcNAcbeta1-4GlcNAcbeta1-Asn -> GDP + GlcNAcbeta1-2-Manalpha1-3[Manalpha1-3(Manalpha1-6)Manalpha1-6]Manbeta1-4-GlcNAcbeta1-4 (Fucalpha1-3)GlcNAcbeta1-Asn [Leiter 1999]; GDP-fucose + GnGn-peptide -> GDP + alpha1-3-fucosylated peptide (100% relative activity with recombinant enzyme) [Leiter 1999]; GDP-fucose + GnGnF6-peptide -> GDP + alpha1-3-fucosylated GnGnF6-peptide (87% relative activity with recombinant enzyme) [Leiter 1999]; GDP-fucose + M5Gn-Asn -> GDP + alpha1-3-fucosylated M5Gn-Asn (71% relative activity with recombinant enzyme) [Leiter 1999]; GDP-fucose + GnGn-oligosaccharide -> GDP + alpha1-3 fucosylated GnGn-oligosaccharide (93% relative activity of pure enzyme) [Staudacher 1995]; GDP-fucose + GnGn-peptide -> GDP + alpha1-3 fucosylated peptide (100% relative activity of pure enzyme and of crude extract) [Staudacher 1995]; GDP-fucose + GnGnF6-oligosaccharide -> GDP + alpha1-3 fucosylated oligosaccharide (95% relative activity of pure enzyme) [Staudacher 1995]; GDP-fucose + GnGnF6-peptide -> GDP + alpha1-3-fucosylated GnGnF6-peptide (99% relative activity of pure enzyme and 70% relative activity of crude extract) [Staudacher 1995]; GDP-L-fucose + N4-[N-acetyl-beta-D-glucosaminyl-(1-2)-alpha-D-mannosyl-(1-3)-[N-acetyl-beta-D-glucosaminyl-(1-2)-alpha-D-mannosyl-(1-6)]-beta-D-mannosyl-(1-4)-N-acetyl-beta-D-glucosaminyl-(1-4)-N-acetyl-beta-D-glucosaminyl]asparagine -> GDP + N4-[N-acetyl-beta-D-glucosaminyl-(1-2)-alpha-D-mannosyl-(1-3)-[N-acetyl-beta-D-glucosaminyl-(1-2)-alpha-D-mannosyl-(1-6)]-beta-D-mannosyl-(1-4)-N-acetyl-beta-D-glucosaminyl-(1-4)-[alpha-L-fucosyl-(1-3)]-N-acetyl-beta-D-glucosaminyl]asparagine [Staudacher 1995]
Substrates and products in Vigna radiata: the enzyme acts upon N-glycopeptides and related oligosaccharides with the glycan structure GlcNAc2Man3GlcNAc2, no transfer to N-glycans is observed when the terminal GlcNAc residues are either absent or substituted with galactose, N-acetyllactosamine, lacto-N-biose and N-acetylchito-oligosaccharides do not function as acceptors for the enzyme [Staudacher 1995]
Metals and ions in Vigna radiata: Mn2+ (optimal activity at 10-15 mM) [Staudacher 1995]; Zn2+ [Staudacher 1995]
Activators (+) in Vigna radiata: Triton X-100 (0.1-0.5% slightly enhances activity) [Staudacher 1995]
Inhibitors (-) in Vigna radiata: N-ethylmaleimide (not inhibitory) [Staudacher 1995]
KM in Vigna radiata: 0.11 mM for GDP-fucose [Leiter 1999]; 0.13 mM for GnGnF6-peptide [Leiter 1999]; 0.19 mM for GnGn-peptide [Leiter 1999]; 0.23 mM for M5Gn-Asn [Leiter 1999]; 0.06 mM for GnGnF6-peptide [Staudacher 1995]; 0.26 mM for GnGn-peptide [Staudacher 1995]
Specific activity in Vigna radiata: 43.35 µmol/min/mg [Leiter 1999]; 0.071 µmol/min/mg [Staudacher 1995]
Localisation in Vigna radiata: microsome [Leiter 1999]
Source tissue in Vigna radiata: seed [Staudacher 1995]
Subunits in Vigna radiata: x * 54000, major isoform, SDS-PAGE [Leiter 1999]; x * 56000, represents the same enzyme as the band with 54kDA, SDS-PAGE [Leiter 1999]; monomer (1 * 65000, SDS-PAGE) [Staudacher 1995]
Molecular weight in Vigna radiata: 54000 Da (x * 54000, major isoform, SDS-PAGE) [Leiter 1999]; 56000 Da (x * 56000, represents the same enzyme as the band with 54kDA, SDS-PAGE) [Leiter 1999]; 64000 Da (gel filtration) [Staudacher 1995]; 65000 Da (1 * 65000, SDS-PAGE) [Staudacher 1995]
pH optimum in Vigna radiata: 7 [Staudacher 1995]
Cloning in Vigna radiata: cDNA cloning of Fuc-T C3 from mRNA, recombinant enzyme expressed in Sf21 insect cells using baculovirus vector [Leiter 1999]
Purification in Vigna radiata: of Fuc-T C3, using Triton X-100 extraction and column chromatography on DE52 cellulose, Affi-Gel blue, S-Sepharose, GnGn-Sepharose and GDP-hexanolamine-Sepharose [Leiter 1999]; by chromatography on DE52 cellulose and Affigel Blue, chromatofocusing using PBE 94 and polybuffer 96, gelfiltration on a Sephacryl S200 column and affinity chromatography on a GnGn-column [Staudacher 1995]

Protein in Mus musculus: studied in [Nishihara 2003, Weninger 2000, Smithson 2001, Kumar 2013]
Natural substrates and products in Mus musculus: the enzyme performs Lewis X carbohydrate structure synthesis on oligosaccharides, polylactosamine chains, and glycolipids in the brain with high alpha1,3-fucosyltransferase activity [Nishihara 2003]; FucT-IV E- and P-selectin ligand precursors to give mature E- and P-selectin ligands, 3-alpha-fucosylates FucT-VII 3-alpha-fucosylates P-selectin ligand precursors to give mature P-selectin ligands that are essential for control of frequency of and all interaction related to leukocyte rolling, overview, FucT-IV and FucT-VII show overlapping activities in the immunosurveillance of the skin [Weninger 2000]; Fuc-TVII is required for T helper 1 and T cytotoxic 1 lymphocyte selectin ligand expression and recruitment in inflammation, and together with Fuc-TIV regulates naive T-cell trafficking to lymph nodes [Smithson 2001]
Function in Mus musculus: malfunction (suppression of isoform Fut10 expression induces the differentiation of neural stem cells and embryonic stem cells. In addition, enzyme knockdown in the cortical ventricular zone of the embryonic brain impairs the radial migration of neural precursor cells) [Kumar 2013]; physiological function (isoform Fut10 is required for the maintenance of stem cell populations. Enzyme overexpression enhances the self-renewal of neural stem cells) [Kumar 2013]
Source tissue in Mus musculus: astrocyte [Nishihara 2003]; brain [Nishihara 2003, Kumar 2013]; cerebellum [Nishihara 2003]; cerebral cortex [Nishihara 2003]; neuron (pyramidal) [Nishihara 2003]; leukocyte [Weninger 2000]; skin [Weninger 2000]; venule [Weninger 2000]; T-cell content in wild-type and enzyme-deficient mice, overview [Smithson 2001]; T-cell [Smithson 2001]; neural stem cell [Kumar 2013]
Variants in Mus musculus: mice deficient in alpha(1,3)-fucosyltransferase-IV, i.e. FucT IV-/- mice, show a normal leukocyte rolling fraction, but increased rolling velocity, mice deficient in alpha(1,3)-fucosyltransferase-VII, i.e. FucT VII-/- mice, show a reduced leukocyte rolling fraction and increased rolling velocity [Weninger 2000]; enzyme-deficient FucTVII-/- mice show contact hypersensitivity CHS deficiency resulting in strong or nearly complete deficiency in the complement of naive T-lymphocytes in lymph nodes for antigen-dependent activation, expansion, differentiation, and dissemination, enzyme deficiency also leads to deletion of E- and P-selectin ligands expression by Th1 and T cytotoxic 1 lymphocytes, and to annulation of T-cell trafficking [Smithson 2001]
Subunits in Mus musculus: x * 56700, FLAG-tagged enzyme, SDS-PAGE [Kumar 2013]
Molecular weight in Mus musculus: 56700 Da (x * 56700, FLAG-tagged enzyme, SDS-PAGE) [Kumar 2013]
Names used in Mus musculus: alpha1,3-fucosyltransferase IX [Nishihara 2003]; Fut9 [Nishihara 2003]; alpha(1,3)-fucosyltransferase-IV [Weninger 2000]; alpha(1,3)-fucosyltransferase-VII [Weninger 2000]; FucT-IV [Weninger 2000]; FucT-VII [Weninger 2000]; alpha(1,3)fucosyltransferase [Smithson 2001]; Fuc-TVII [Smithson 2001]; alpha1,3-fucosyltransferase 10 [Kumar 2013]; FUT10 [Kumar 2013]

Protein in Anopheles gambiae: Q7QBF7, FucTC (Q7QF91) [Kurz 2016]
Metals and ions in Anopheles gambiae: Mn2+ (required) [Kurz 2016]
Inhibitors (-) in Anopheles gambiae: Ca2+ (about 45% residual activity at 10 mM; about 75% residual activity at 10 mM) [Kurz 2016]; Co2+ (about 30% residual activity at 10 mM; about 35% residual activity at 10 mM) [Kurz 2016]; Cu2+ (about 28% residual activity at 10 mM; no activity at 10 mM) [Kurz 2016]; EDTA (about 60% residual activity at 10 mM; about 8% residual activity at 10 mM) [Kurz 2016]; Mg2+ (about 45% residual activity at 10 mM; about 70% residual activity at 10 mM) [Kurz 2016]; Ni2+ (about 38% residual activity at 10 mM; about 5% residual activity at 10 mM) [Kurz 2016]; Zn2+ (about 10% residual activity at 10 mM; about 1% residual activity at 10 mM) [Kurz 2016]
Source tissue in Anopheles gambiae: adult [Kurz 2016]; larva [Kurz 2016]
Subunits in Anopheles gambiae: x * 46000, SDS-PAGE [Kurz 2016]; x * 61000, SDS-PAGE [Kurz 2016]
Molecular weight in Anopheles gambiae: 46000 Da (x * 46000, SDS-PAGE) [Kurz 2016]; 61000 Da (x * 61000, SDS-PAGE) [Kurz 2016]
pH optimum in Anopheles gambiae: 6-6.5 [Kurz 2016]; 7-7.5 [Kurz 2016]
pH range in Anopheles gambiae: 5-7 (more than 50% activity between pH 5.0 and 7.0) [Kurz 2016]; 6.5-8 (more than 50% activity between pH 6.5 and 8.0) [Kurz 2016]
Temperature optimum in Anopheles gambiae: 22 °C [Kurz 2016]; 30 °C [Kurz 2016]
Temperature range in Anopheles gambiae: 10-40 °C (more than 50% activity between 10 and 40°C) [Kurz 2016]
Cloning in Anopheles gambiae: expressed in Pichia pastoris GS115 cells [Kurz 2016]
Purification in Anopheles gambiae: Ni-NTA column chromatography and Affi-Gel Blue Sepharose column chromatography [Kurz 2016]
Names used in Anopheles gambiae: FucTA [Kurz 2016]; FucTC [Kurz 2016]

Protein in Drosophila melanogaster: studied in [Fabini 2001, Paschinger 2005]
Natural substrates and products in Drosophila melanogaster: GDP-L-fucose + N4-[N-acetyl-beta-D-glucosaminyl-(1-2)-alpha-D-mannosyl-(1-3)-[N-acetyl-beta-D-glucosaminyl-(1-2)-alpha-D-mannosyl-(1-6)]-beta-D-mannosyl-(1-4)-N-acetyl-beta-D-glucosaminyl-(1-4)-N-acetyl-beta-D-glucosaminyl]asparagine -> GDP + N4-[N-acetyl-beta-D-glucosaminyl-(1-2)-alpha-D-mannosyl-(1-3)-[N-acetyl-beta-D-glucosaminyl-(1-2)-alpha-D-mannosyl-(1-6)]-beta-D-mannosyl-(1-4)-N-acetyl-beta-D-glucosaminyl-(1-4)-[alpha-L-fucosyl-(1-3)]-N-acetyl-beta-D-glucosaminyl]asparagine [Fabini 2001]
Substrates and products in Drosophila melanogaster: GDP-fucose + dabsyl-GnGn-peptide -> GDP + alpha1-3-fucosylated dabsyl-GnGn-peptide (GnGn is the most suitable substrate for FucTA) [Fabini 2001]; GDP-fucose + dansyl-GnGn -> GDP + alpha1-3-fucosylated glycopeptide [Fabini 2001]; GDP-fucose + dansyl-GnGnF6 -> GDP + alpha1-3-fucosylated glycopeptide (prefucosylation of GnGn with chicken heart extract results in a superior conversion of GnGnF6 by FucTA than with GnGn, 100% relative conversion) [Fabini 2001]; GDP-fucose + GalGal-N-glycan -> GDP + alpha1-3-fucosylated GalGal-N-glycan (4.6% relative conversion, FucTA gene) [Fabini 2001]; GDP-fucose + GalGalF6-N-glycan -> GDP + alpha1-3-fucosylated GalGalF6-N-glycan (19.8% relative conversion, FucTA gene) [Fabini 2001]; the enzyme is able to fucosylate N-glycan structures of human transferrin in vitro [Fabini 2001]; alpha1-6-fucosylated glycans are better substrates than beta-1-4-galactosylated glycans, FucTA gene [Fabini 2001]; GDP-L-fucose + GlcNAcbeta1,2Manalpha1,6(GlcNAcbeta1,2Manalpha1,3)Manbeta1,4GlcNAcbeta1,4(Fucalpha1,6)GlcNAc -> GDP + GlcNAcbeta1,2Manalpha1,6(GlcNAcbeta1,2Manalpha1,3)Manbeta1,4GlcNAcbeta1,4(Fucalpha1,3)(Fucalpha1,6)GlcNAc (preferred substrate) [Paschinger 2005]; GDP-L-fucose + GlcNAcbeta1,2Manalpha1,6(GlcNAcbeta1,2Manalpha1,3)Manbeta1,4GlcNAcbeta1,4GlcNAc -> GDP + GlcNAcbeta1,2Manalpha1,6(GlcNAcbeta1,2Manalpha1,3)Manbeta1,4GlcNAcbeta1,4(Fucalpha1,3)GlcNAc [Paschinger 2005]; substrate specificity, no activity with GlcNAcbeta1,2Manalpha1,6(GlcNAcbeta1,2Manalpha1,3)Manbeta1,4GlcNAcbeta1,4(Fucalpha1,3)GlcNAc, the recombinant enzyme accepts core alpha1,6-fucosylated glycans as substrates for core alpha1,3-fucosylation prior Lewis-type fucosylation, strict order of fucosylation events, overview [Paschinger 2005]
Metals and ions in Drosophila melanogaster: Mn2+ (activates, at 10 mM MnCl2) [Paschinger 2005]
Inhibitors (-) in Drosophila melanogaster: EDTA [Paschinger 2005]
KM in Drosophila melanogaster: 0.011 mM for dansyl-GnGnF6 (glycopeptide derived from IgG, FucTA gene) [Fabini 2001]; 0.046 mM for dansyl-GnGn (glycopeptide derived from IgG, FucTA gene) [Fabini 2001]
pH optimum in Drosophila melanogaster: 6.5 (assay at) [Paschinger 2005]
Temperature optimum in Drosophila melanogaster: 23 °C (assay at) [Paschinger 2005]
Cloning in Drosophila melanogaster: three genes FucTA, FucTB and FucTC encode proteins similar to alpha1-3-fucosyltransferases, expression in Pichia pastoris [Fabini 2001]; expression of wild-type enzyme, in Pichia pastoris strain GS115 [Paschinger 2005]
Names used in Drosophila melanogaster: core alpha1,3-fucosyltransferase [Paschinger 2005]; FucTA [Paschinger 2005]

Protein in Cricetulus griseus: studied in [Campbell 1984]
Natural substrates and products in Cricetulus griseus: GDP-L-fucose + N4-[N-acetyl-beta-D-glucosaminyl-(1-2)-alpha-D-mannosyl-(1-3)-[N-acetyl-beta-D-glucosaminyl-(1-2)-alpha-D-mannosyl-(1-6)]-beta-D-mannosyl-(1-4)-N-acetyl-beta-D-glucosaminyl-(1-4)-N-acetyl-beta-D-glucosaminyl]asparagine -> GDP + N4-[N-acetyl-beta-D-glucosaminyl-(1-2)-alpha-D-mannosyl-(1-3)-[N-acetyl-beta-D-glucosaminyl-(1-2)-alpha-D-mannosyl-(1-6)]-beta-D-mannosyl-(1-4)-N-acetyl-beta-D-glucosaminyl-(1-4)-[alpha-L-fucosyl-(1-3)]-N-acetyl-beta-D-glucosaminyl]asparagine [Campbell 1984]
Substrates and products in Cricetulus griseus: GDP-fucose + alpha1-acid glycoprotein -> GDP + alpha1-3 fucosylated glycoprotein (the activity of the LEC11 cells enzyme is considerably higher than the activity of the LEC12 cells enzyme) [Campbell 1984]; GDP-fucose + asialo-alpha1-acid glycoprotein -> GDP + alpha1-3 fucosylated glycoprotein [Campbell 1984]; GDP-fucose + asialofetuin -> GDP + alpha1-3 fucosylated glycoprotein [Campbell 1984]; GDP-fucose + asialotransferrin -> GDP + alpha1-3 fucosylated glycoprotein [Campbell 1984]; GDP-fucose + fetuin -> GDP + alpha1-3 fucosylated glycoprotein (the activity of the LEC11 cells enzyme is considerably higher than the activity of the LEC12 cells enzyme) [Campbell 1984]; GDP-fucose + transferrin -> GDP + alpha1-3 fucosylated glycoprotein [Campbell 1984]
Inhibitors (-) in Cricetulus griseus: GDP (inhibits both LEC11 and LEC12 cells enzyme activity to approximately the same extent) [Campbell 1984]; GMP (inhibits both LEC11 and LEC12 cells enzyme activity to approximately the same extent) [Campbell 1984]; N-ethylmaleimide (at 1 mM completely inhibits the enzyme activity in LEC11 cells, in LEC12 cells: not inhibitory) [Campbell 1984]
Specific activity in Cricetulus griseus: 0.000001 µmol/min/mg (LEC12 mutant, substrate: alpha1-acid glycoprotein) [Campbell 1984]; 0.000002 µmol/min/mg (LEC11 mutant with transferrin as substrate and LEC12 mutant with fetuin as substrate) [Campbell 1984]; 0.000003 µmol/min/mg (LEC12 mutant, substrate: transferrin) [Campbell 1984]; 0.000007 µmol/min/mg (LEC11 mutant, substrate: asialotransferrin) [Campbell 1984]; 0.000013 µmol/min/mg (LEC11 mutant, substrate: asialofetuin) [Campbell 1984]; 0.000014 µmol/min/mg (LEC11 mutant with fetuin as substrate and LEC12 mutant with asialofetuin as substrate) [Campbell 1984]; 0.000015 µmol/min/mg (LEC11 mutant, substrate: alpha1-acid glycoprotein) [Campbell 1984]; 0.000016 µmol/min/mg (LEC12 mutant, substrate: asialo-alpha1-acid glycoprotein or asialotransferrin) [Campbell 1984]; 0.000019 µmol/min/mg (LEC11 mutant, substrate: asialo-alpha1-acid glycoprotein) [Campbell 1984]
Source tissue in Cricetulus griseus: ovary (glycosylation mutants LEC11 and LEC12) [Campbell 1984]

References:
[Wilson 2001] Wilson, I.B.H.; Rendic, D.; Freilinger, A.; Dumic, J.; Altmann, F.; Mucha, J.; Müller, S.; Hauser, M.T. Cloning and expression of alpha1,3-fucosyltransferase homologues from Arabidopsis thaliana (2001), Biochim. Biophys. Acta, 1527, 88-96.
[Fabini 2001] Fabini, G.; Freilinger, A.; Altmann, F.; Wilson, I.B.H. Identification of core alpha1,3-fucosylated glycans and cloning of the requisite fucosyltransferase cDNA from Drosophila melanogaster. Potential basis of the neural anti-horseradish peroxidase epitope (2001), J. Biol. Chem., 276, 28058-28067.
[Leiter 1999] Leiter, H.; Mucha, J.; Staudacher, E.; Grimm, R.; Glossl, J.; Altmann, F. Purification, cDNA cloning, and expression of GDP-L-Fuc:Asn-linked GlcNAc alpha1,3-fucosyltransferase from mung beans (1999), J. Biol. Chem., 274, 21830-21839.
[Staudacher 1991] Staudacher, E.; Altmann, F.; Glossl, J.; M"rz, L.; Schachter, H.; Kamerling, J.P.; Hård, K.; Vliegenthart, J.F.G. GDP-fucose:beta-N-acetylglucosamine (Fuc to (Fucalpha1-6GlcNAc)-Asn-peptide) alpha1-3-fucosyltransferase activity in honeybee (Apis mellifica) venom glands. The difucosylation of asparagine-bound N-acetylglucosamine (1991), Eur. J. Biochem., 199, 745-751.
[Campbell 1984] Campbell, C.; Stanley, P. The Chinese hamster ovary glycosylation mutants LEC11 and LEC12 express two novel GDP-fucose:N-acetylglucosaminide 3-alpha-L-fucosyltransferase enzymes (1984), J. Biol. Chem., 259, 11208-11214.
[Staudacher 1995] Staudacher, E.; Dalik, T.; Wawra, P.; Altmann, F.; Maerz, L. Functional purification and characterization of a GDP-fucose: beta-N-acetylglucosamine (Fuc to Asn linked GlcNAc) alpha1,3-fucosyltransferase from mung beans (1995), Glycoconj. J., 12, 780-786.
[Nishihara 2003] Nishihara, S.; Iwasaki, H.; Nakajima, K.; Togayachi, A.; Ikehara, Y.; Kudo, T.; Kushi, Y.; Furuya, A.; Shitara, K.; Narimatsu, H. Alpha1,3-fucosyltransferase IX (Fut9) determines Lewis X expression in brain (2003), Glycobiology, 13, 445-455.
[Paschinger 2005] Paschinger, K.; Staudacher, E.; Stemmer, U.; Fabini, G.; Wilson, I.B. Fucosyltransferase substrate specificity and the order of fucosylation in invertebrates (2005), Glycobiology, 15, 463-474.
[Weninger 2000] Weninger, W.; Ulfman, L.H.; Cheng, G.; Souchkova, N.; Quackenbush, E.J.; Lowe, J.B.; von Andrian, U.H. Specialized contributions by alpha(1,3)-fucosyltransferase-IV and FucT-VII during leukocyte rolling in dermal microvessels (2000), Immunity, 12, 665-676.
[Smithson 2001] Smithson, G.; Rogers, C.E.; Smith, P.L.; Scheidegger, E.P.; Petryniak, B.; Myers, J.T.; Kim, D.S.L.; Homeister, J.W.; Lowe, J.B. Fuc-TVII is required for T helper 1 and T cytotoxic 1 lymphocyte selectin ligand expression and recruitment in inflammation, and together with Fuc-TIV regulates naive T cell trafficking to lymph nodes (2001), J. Exp. Med., 194, 601-614.
[Rendic 2007] Rendic, D.; Klaudiny, J.; Stemmer, U.; Schmidt, J.; Paschinger, K.; Wilson, I.B. Towards abolition of immunogenic structures in insect cells: characterization of a honey-bee (Apis mellifera) multi-gene family reveals both an allergy-related core alpha1,3-fucosyltransferase and the first insect Lewis-histo-blood-group-related antigen-synthesizing enzyme (2007), Biochem. J., 402, 603.
[Both 2011] Both, P.; Sobczak, L.; Breton, C.; Hann, S.; Noebauer, K.; Paschinger, K.; Kozmon, S.; Mucha, J.; Wilson, I.B. Distantly related plant and nematode core alpha1,3-fucosyltransferases display similar trends in structure-function relationships (2011), Glycobiology, 21, 1401-1415.
[Koetzler 2012] Koetzler, M.P.; Blank, S.; Behnken, H.N.; Alpers, D.; Bantleon, F.I.; Spillner, E.; Meyer, B. Formation of the immunogenic alpha1,3-fucose epitope: elucidation of substrate specificity and of enzyme mechanism of core fucosyltransferase A (2012), Insect Biochem. Mol. Biol., 42, 116-125.
[Kurz 2016] Kurz, S.; King, J.G.; Dinglasan, R.R.; Paschinger, K.; Wilson, I.B. The fucomic potential of mosquitoes: Fucosylated N-glycan epitopes and their cognate fucosyltransferases (2016), Insect Biochem. Mol. Biol., 68, 52-63.
[Kumar 2013] Kumar, A.; Torii, T.; Ishino, Y.; Muraoka, D.; Yoshimura, T.; Togayachi, A.; Narimatsu, H.; Ikenaka, K.; Hitoshi, S. The Lewis X-related alpha1,3-fucosyltransferase, Fut10, is required for the maintenance of stem cell populations (2013), J. Biol. Chem., 288, 28859-28868.
[Ohashi 2017] Ohashi, H.; Ohashi, T.; Kajiura, H.; Misaki, R.; Kitamura, S.; Fujiyama, K. Fucosyltransferases produce N-glycans containing core l-galactose (2017), Biochem. Biophys. Res. Commun., 483, 658-663 .